DAD1
Type: protein
Organism: Homo sapiens
Identifier: P61803
Protein name: Dolichyl-diphosphooligosaccharide--protein glycosyltransferase subunit DAD1

Targets:
DAD1 is a component of OST-A complex (complex). PMID 31831667
DAD1 is a component of OST-B complex (complex). PMID 31831667